Compound: Pymetrozine
KEGG compound C18590

[Properties]
Formula: C10H11N5O
Exact mass: 217.0964
Mol weight: 217.23

[Classification]
Pesticides > Pesticides > Insect growth regulators > Antifeedants

[Cross-references]
CAS: 123312-89-0
PubChem: 124489264
ChEBI: 39311
